Organism: Homo sapiens
Source: HGNC, mainclass

Members (15):
1. ACTB, ACTL6A, ACTL6B, ARID2, BRD7, PBRM1, PHF10, SMARCA4, SMARCB1, SMARCC1, SMARCC2, SMARCD1, SMARCD2, SMARCD3, SMARCE1

Category: PBAF complex subunits